Left side:
- L-kynurenine [L-kynurenine zwitterion]: CHEBI:57959; formula C10H12N2O3, charge 0; SMILES Nc1ccccc1C(=O)C[C@H]([NH3+])C(=O)[O-]
- oxaloacetate [oxaloacetate(2−)]: CHEBI:16452; formula C4H2O5, charge -2; SMILES O=C([O-])CC(=O)C(=O)[O-]
Right side:
- kynurenate: CHEBI:58454; formula C10H6NO3, charge -1; SMILES O=C([O-])c1cc(O)c2ccccc2n1
- L-aspartate [L-aspartate(1−)]: CHEBI:29991; formula C4H6NO4, charge -1; SMILES [NH3+][C@@H](CC(=O)[O-])C(=O)[O-]
- H2O [water]: CHEBI:15377; formula H2O, charge 0; SMILES O
Reaction SMILES (left to right): NC1=CC=CC=C1C(=O)C[C@H]([NH3+])C(=O)[O-].O=C([O-])CC(=O)C(=O)[O-]>>O=C([O-])C1=NC2=C(C=CC=C2)C(O)=C1.[NH3+][C@@H](CC(=O)[O-])C(=O)[O-].[H]O[H]
Status: approved, chemically balanced.

Enzymes curated in Swiss-Prot (1 proteins, 1 organisms):
- Aedes aegypti (Yellowfever mosquito) (Culex aegypti): KAT, Kynurenine aminotransferase (Q17CS8; experimental; PMID:15556614)

Literature: PMID:15556614

These participants make up RHEA:66084: L-kynurenine + oxaloacetate = kynurenate + L-aspartate + H2O
Comment: Mutli-step reaction: RHEA:66088 + RHEA:42452
